Possible Homo sapiens genes, matched automatically to the figure's text: CXCR4, NOS2, ARG1, STAT3

Caption: The roles of monocytes and polarized macrophages in HTS formation. We hypothesize that monocytes in the blood are recruited to the injured site via the SDF-1/CXCR4 signaling pathway and differentiate into polarized macrophages. The polarized M1 and M2 macrophages then exert their functions via various signaling pathways and involve in wound healing and HTS formation
Paper: The molecular basis of hypertrophic scars. Zhensen Zhu, et al. Burns Trauma. 2016;4:2. PMC4963951, F2
Pathway figure: The roles of monocytes and polarized macrophages in HTS formation
